MNXR187536: reaction in the MetaNetX namespace

Reaction: 2-amino-5-oxohexanoate (MNXM5457) = 1-pyrroline-2-methyl-5-carboxylate (MNXM818395) + H2O (WATER)
Mass and charge balanced.
Compounds:
- 2-amino-5-oxohexanoate (MNXM5457; chebi:1010), C6H10NO3, charge -1, SMILES CC(=O)CCC(N)C(=O)[O-]
- 1-pyrroline-2-methyl-5-carboxylate (MNXM818395; metacycM:CPD-19827), C6H8NO2, charge -1, SMILES CC1=NC(C(=O)[O-])CC1
- H2O (WATER; mnx:WATER), H2O, charge 0, SMILES [H]O[H]

The same reaction in each source database:
- MetaCyc RXN-18501: 2-amino-5-oxohexanoate => 1-pyrroline-2-methyl-5-carboxylate + H2O + H+
- ModelSEED rxn47601: 2-Amino-5-oxohexanoate = H2O + H+ + 1-pyrroline-2-methyl-5-carboxylate
